Organism: Escherichia coli K-12 MG1655
EC: 6.1.1.16
Location: Cytoplasm
General function: Involved in cysteine-tRNA ligase activity
Specific function: ATP + L-cysteine + tRNA(Cys) = AMP + diphosphate + L-cysteinyl-tRNA(Cys)

## Pathways
Aminoacyl-tRNA biosynthesis (ec00970)

## Reactions
Adenosine triphosphate + L-Cysteine + tRNA(Cys) <=> Adenosine monophosphate + L-Cysteinyl-tRNA(Cys) + Pyrophosphate
Adenosine triphosphate + L-Cysteine + tRNA(Cys) <=> Adenosine monophosphate + Pyrophosphate + L-Cysteinyl-tRNA(Cys)
L-Cysteine + tRNA(Cys) + Adenosine triphosphate + Hydrogen ion => Pyrophosphate + Adenosine monophosphate + L-cysteinyl-tRNA(Cys)
Adenosine triphosphate + L-Cysteine + tRNA(Cys) => Adenosine monophosphate + Pyrophosphate + L-cysteinyl-tRNA(Cys)

## Metabolites
Adenosine monophosphate; Adenosine triphosphate; Hydrogen ion; L-Cysteine; Pyrophosphate

## Gene Ontology
Component: cell part; cytoplasm; intracellular part
Function: adenyl nucleotide binding; adenyl ribonucleotide binding; aminoacyl-tRNA ligase activity; ATP binding; binding; catalytic activity; cysteine-tRNA ligase activity; ligase activity; ligase activity, forming aminoacyl-tRNA and related compounds; ligase activity, forming carbon-oxygen bonds; nucleoside binding; nucleotide binding; purine nucleoside binding
Process: biosynthetic process; cellular macromolecule biosynthetic process; cellular macromolecule metabolic process; cysteinyl-tRNA aminoacylation; macromolecule biosynthetic process; macromolecule metabolic process; metabolic process; ncRNA metabolic process; RNA metabolic process; translation; tRNA aminoacylation; tRNA aminoacylation for protein translation; tRNA metabolic process

## References
PMID 1864365, PMID 9278503, PMID 2014166, PMID 16738553, PMID 1992490, PMID 12032090, PMID 10216301

Protein: Cysteinyl-tRNA synthetase (cysS, b0526, UniProt P21888); also called Cysteine--tRNA ligase, CysRS